MNXR164785: sphingosine N-acyltransferase

Reaction: CoA (MNXM727276) + a (4E)-4-sphinga-4,8-dienine ceramide (MNXM744046) = an acyl-CoA (MNXM729253) + a sphinga-4,8-dienine (MNXM819640)
Not balanced or not checked.
EC numbers: 2.3.1.24 (sphingosine N-acyltransferase)

The same reaction in each source database:
- MetaCyc RXN-20403: an acyl-CoA + a sphinga-4,8-dienine => a (4E)-4-sphinga-4,8-dienine ceramide + coenzyme A + H+
